Relations of Homo sapiens ALG8 in Recon X, through Pathway Commons
Pathway Commons derived these pairs by rule from the database's reactions. Any PMIDs belong to those reactions, and may not test the pair.

ALG8 catalyses a step that follows the step catalysed by ALG6 [PMID 10359825, 12480927, 15235028, 16007612].
ALG8 catalyses a step that precedes the step catalysed by ALG10 [PMID 9597543, 15235028, 15710750, 16007612]; DAD1 [PMID 8413235, 9367678]; DDOST [PMID 8413235, 9367678]; RPN1 [PMID 8413235, 9367678]; RPN2 [PMID 8413235, 9367678].
ALG8 controls consumption of dolichyl beta-D-glucosyl phosphate [PMID 12480927, 15235028, 16007612].
ALG8 controls production of dolichyl phosphate(2-) [PMID 15235028, 16007612].